Pathway figure: Rat sarcoma viral oncogene homolog (RAS) activation converts normal keratinocytes to an initiated phenotype through a series of potentially reversible autocrine signals
Paper: MyD88 and its divergent toll in carcinogenesis. Rosalba Salcedo, et al. Trends Immunol. ;34(8):10.1016/j.it.2013.03.008. PMC3847901, F2
Candidate Homo sapiens genes, from OCR of the figure and alias matching: EGFR, EGF, FYN, SRC, MYD88, CXCL6, CXCL2, CXCL1, CXCR2, MMP9

Caption: Rat sarcoma viral oncogene homolog (RAS) activation converts normal keratinocytes to an initiated phenotype through a series of potentially reversible autocrine signals. Cultured mouse keratinocytes transduced with an oncogenic RAS vector have revealed several autocrine loops essential for tumor initiation []. Upregulation of epidermal growth factor receptor (EGFR) ligands and EGFR activity stimulates proliferation and activates the Src/Fyn pathway to tyrosine phosphorylate and inactivate PKCδ, reducing its role as an essential component of the keratinocyte death pathway, thus inhibiting the terminal stage of differentiation []. Tumor initiation by oncogenic RAS, through cross-activation by EGFR and its signaling through protein kinase C (PKC)α, causes release of interleukin-1α (IL-1α), activation of interleukin-1 receptor (IL-1R) signaling through myeloid differentiation factor 88 (MyD88), phosphorylation of IκBα and nuclear translocation of p65, p50, and RelB, activating nuclear factor-κB (NF-κB) transcriptional activity. Among the downstream effectors are chemokine (C-X-C motif) receptor 2 (CXCR2) ligands, other chemokines, proinflammatory cytokines, and tissue-remodeling enzymes that characterize the oncogene-associated intrinsic inflammation, as well as the suppression of keratinocyte differentiation markers that characterize the initiated phenotype []. Pathways dependent on the IL-1α–MyD88 autocrine loop are highlighted in yellow.
